Pathway figure: Proposed signaling pathways implicated in the promoter-specific expression of CYP19 in Hs578t cells
Paper: Effects of Neonicotinoid Pesticides on Promoter-Specific Aromatase (CYP19) Expression in Hs578t Breast Cancer Cells and the Role of the VEGF Pathway. Élyse Caron-Beaudoin, et al. Environ Health Perspect. 2018 Apr;126(4):047014. PMC6071809, F6
Candidate Homo sapiens genes, from OCR of the figure and alias matching: MAPK1, MAPK3, ELK1, STAT3

Caption: Proposed signaling pathways implicated in the promoter-specific expression of CYP19 in Hs578t cells. It is proposed that thiacloprid and imidacloprid block the JAK/STAT3 pathway, which regulates I.4 promoter activity via a yet unknown mechanism. In addition, based on the effects of pathway inhibitors, the neonicotinoids are proposed to increase PII/I.3-mediated CYP19 expression in Hs578t cells via stimulation of the PLC pathway. Thiacloprid may also induce I.7-mediated CYP19 expression by stimulation of the MEK/MAPK 1/3 pathway. , calcium ion; cAMP, cyclic adenosine monophosphate; X, inhibition; ELK, electron transport system transcription factor; GAS, gamma interferon activation site; Imida, imidacloprid; JAK, Janus kinase; lightning bolt, activation/stimulation; MAPK, mitogen-activated protein kinases; , prostaglandin ; PLC, phospholipase C; STAT, signal transducer and activator of transcription protein; Thiaclo, thiacloprid; VEGF, vascular endothelial growth factor; VEGFR, VEGF receptor.
